Kinetic measurements of one enzymatic reaction
Cavia porcellus: carbonyl reductase (NADPH) (EC 1.1.1.184). Source: Purification and characterization of a novel pyrazole-sensitive carbonyl reductase in guinea pig lung (PMID 6753749).
  forward direction; tissue lung; rate law Michaelis-Menten; pH 6, 25 °C; Vmax 7.107e-05 katal g^-1, Km(Acetone) 0.0031 M, concentration(NADH) 8e-05 M
Homo sapiens: alcohol dehydrogenase (EC 1.1.1.1), ADH4 (P08319). Source: Physical and enzymatic properties of a class II alcohol dehydrogenase isozyme of human liver: pi-ADH (PMID 6397223).
  reverse direction; tissue liver; pH 10, 25 °C; kcat/Km(2-Propanol) 1.667 M^-1 s^-1, Km(2-Propanol) 0.56 M, concentration(NAD+) 0.0024 M, kcat 0.75 s^-1
Lactobacillus brevis: alcohol dehydrogenase (NADP+) (EC 1.1.1.2), radh (Q84EX5). Source: Metabolomics for biotransformations: Intracellular redox cofactor analysis and enzyme kinetics offer insight into whole cell processes (PMID 19489025).
  forward direction; rate law Bisubstrate Michaelis-Menten with competititve product inhibition; recombinant; pH 6, 30 °C; Km(NADH) 0.00118 ± 0.000108 M, concentration(unknown compound) 2 mg/ml, Vmax 2.888e-05 ± 4.833e-08 katal g^-1, concentration(NADH) 0 to 0.0048 M, concentration(Acetone) 0 to 4 M, Km(Acetone) 0.01395 ± 0.003084 M, Ki(2-Propanol) 0.00426 ± 0.0008912 M, concentration(2-Propanol) 0 to 3 M
  reverse direction; rate law Bisubstrate Michaelis-Menten with competititve substrate inhibition or competititve product inhibition; recombinant; pH 6, 30 °C; Ki(2-Propanol) 2.778 ± 0.563 M, Ki(Acetone) 0.00425 ± 0.0004811 M, concentration(Acetone) 0 to 0.2 M, Km(2-Propanol) 0.2068 ± 0.06529 M, Ki(NADH) 0.000168 ± 3.39e-05 M, concentration(unknown compound) 2 mg/ml, Km(NAD+) 0.00035 ± 1.36e-05 M, concentration(NADH) 0 to 0.003 M, concentration(2-Propanol) 0 to 4 M, concentration(NAD+) 0 to 0.00475 M, Vmax 9.667e-06 ± 1.647e-06 katal g^-1
Macaca mulatta: alcohol dehydrogenase (EC 1.1.1.1), ADH1A (P28469). Source: Alpha-isoenzyme of alcohol dehydrogenase from monkey liver. Cloning, expression, mechanism, coenzyme, and substrate specificity (PMID 1618764).
  reverse direction; tissue liver; rate law Random Bi Bi; recombinant; pH 7.3, 30 °C; concentration(2-Propanol) 0.002 to 0.02 M, kcat 1.6 s^-1, concentration(NAD+) 0.002 M, Km(2-Propanol) 0.0035 M
Mesocricetus auratus: carbonyl reductase (NADPH) (EC 1.1.1.184).
  forward direction; rate law Michaelis-Menten; recombinant; pH 7, 25 °C; Km(Acetone) 6.5e-05 M, concentration(NADH) 0.0001 M, Vmax 6.233e-05 katal g^-1, Vmax/Km(Acetone) 0.95 katal M^-1 g^-1
  reverse direction; rate law Michaelis-Menten; recombinant; pH 7, 25 °C; Vmax/Km(2-Propanol) 0.06333 katal M^-1 g^-1, concentration(NAD+) 0.001 M, Km(2-Propanol) 0.00078 M, Vmax 4.917e-05 katal g^-1
Moraxella sp.: alcohol dehydrogenase (EC 1.1.1.1), P81786. Source: Purification and characterization of an alcohol dehydrogenase from the Antarctic psychrophile Moraxella sp. TAE123 (PMID 9660191).
  reverse direction; rate law Michaelis-Menten; pH 7.4, 25 °C; concentration(2-Propanol) 5e-05 to 0.2 M, kcat/Km(2-Propanol) 4833 M^-1 s^-1, kcat 6.378 s^-1, concentration(NAD+) 0.0015 M, Km(2-Propanol) 0.00132 M, concentration(unknown compound) 0.002 mg/ml, Vmax 3.067e-05 mol s^-1 g^-1
  forward direction; rate law Michaelis-Menten; pH 6, 25 °C; Km(Acetone) 0.00116 M, kcat/Km(Acetone) 5888 M^-1 s^-1, Vmax 3.283e-05 mol s^-1 g^-1, kcat 6.83 s^-1, concentration(unknown compound) 0.002 mg/ml, concentration(NADH) 0.0001 M, concentration(Acetone) 5e-05 to 0.2 M
  forward direction; rate law Michaelis-Menten; pH 6, 25 °C; concentration(unknown compound) 0.002 mg/ml, Vmax 6.667e-07 mol s^-1 g^-1, concentration(NADH) 1e-06 to 0.003 M, kcat 0.1383 s^-1, kcat/Km(NADH) 601.7 M^-1 s^-1, concentration(Acetone) 0.035 M, Km(NADH) 0.00023 M
Sulfolobus solfataricus: alcohol dehydrogenase (EC 1.1.1.1), adh (P39462). Source: A novel archaebacterial NAD+-dependent alcohol dehydrogenase. Purification and properties (PMID 3115775).
  reverse direction; pH 8, 65 °C; concentration(NAD+) 0.001 M, kcat/Km(2-Propanol) 1.383e+04 M^-1 s^-1, concentration(unknown compound) 0.0005 to 0.001 mg/ml, kcat 6.917 s^-1, Km(2-Propanol) 0.0005 M
  forward direction; pH 8, 65 °C; concentration(unknown compound) 0.0005 to 0.001 mg/ml, concentration(NADH) 0.0001 M, kcat 0.3167 s^-1, Km(Acetone) 0.0066 M, kcat/Km(Acetone) 50 M^-1 s^-1

Reaction: NADH + H+ + Acetone <-> NAD+ + 2-Propanol (SABIO-RK)
Pathways: Butanoate metabolism; Metabolic pathways
KEGG Reaction: R10703
MetaNetX Reaction: MNXR114023
Rhea Reaction: 41985
MetaCyc Reaction: RXN-17571